# SB-705498
Type: chemical
Organism: Homo sapiens
Identifier: CID:9910486

Targets:
1. SB-705498 (chemical) down-regulates TRPV1 by chemical inhibition. Other